S-glutathionylation in the ubiquitin-proteosome pathway
S-Glutathionylation: From Molecular Mechanisms to Health Outcomes. Ying Xiong, et al. Antioxid Redox Signal. 2011 Jul 1;15(1):233-270. PMC3110090, F9

S-glutathionylation in the ubiquitin-proteosome pathway. This diagram outlines the sequential steps involved in ubiquitination/proteasome-mediated protein degradation. S-glutathionylation steps for E1, E2, and proteasome (-SSG) have been indicated. This redox-regulated post-translational modification leading to inhibition of protein degradation could differentially influence cancer development and cancer prevention, depending on the function of the substrate protein in specific signaling pathways.

Automatic matches of the figure's words to Homo sapiens gene names (unchecked): ATP8A2, APRT, MFAP1, WDTC1, GSS, PRNP, PSMA1, PSMA2, PSMA3, PSMA4, PSMA5, PSMA6, PSMA7, PSMA8, PSMB1, PSMB10, PSMB2, PSMB3, PSMB4, PSMB5, PSMB6, PSMB7, PSMB8, PSMB9, PSMC1, PSMC2, PSMC3, PSMC4, PSMC5, PSMC6, PSMD1, PSMD10, PSMD11, PSMD12, PSMD13, PSMD14, PSMD2, PSMD3, PSMD4, PSMD5, PSMD6, PSMD7, PSMD8, PSMD9, PSME1, PSME2, PSME3, PSMF1, SEM1, USP5
